Aminosugars metabolism

Organism: Cryptosporidium parvum Iowa II
Source: Library of Apicomplexan Metabolic Pathways (LAMP)

Enzymes:
- Glucosamine-phosphate N-acetyltransferase; EC Number: 2.3.1.4; Gene id: Missing in annotation
- Dolichyl-diphosphooligosaccharide-protein glycotransferase; EC Number: 2.4.1.119; Gene id: cgd2_1650
- Dolichyl-diphosphooligosaccharide-protein glycotransferase; EC Number: 2.4.1.119; Gene id: cgd6_2040
- UDP-GlcNAc:dolichyl-pyrophosphoryl-GlcNAc GlcNAc transferase; EC Number: 2.4.1.141; Gene id: Missing in annotation
- Glutamine-fructose-6-phosphate transaminase; EC Number: 2.6.1.16; Gene id: cgd1_3730
- UDP-N-acetylglucosamine diphosphorylase; EC Number: 2.7.7.23; Gene id: cgd4_810
- UDP-N-acetylglucosamine-dolichyl-phosphate N-acetylglucosaminephosphotransferase; EC Number: 2.7.8.15; Gene id: cgd5_2240
- Phosphoacetylglucosamine mutase; EC Number: 5.4.2.3; Gene id: cgd4_3310

The metabolic pathway of aminosugars metabolism in Cryptosporidium species is same as the pathway in Toxoplasma gondii. Cryptosporidium parvum and Cryptosporidium hominis species possess gene orthologs for all the enzymes present in T. gondii except the enzyme 2.4.1.141. The enzyme 2.3.1.4 missing in Plasmodium falciparum and T. gondii is also missing in the Cryptosporidium species. This pathway is important for the post-translational modification, N-linked glycosylation of proteins. N-linked glycosylation is the attachment of oligosaccharide chains to Asn in the tripeptide sequence Asn-X-Ser/Thr (X - any amino acid except Pro) of proteins and this facilitates the correct folding of some proteins.

Sources and fates of metabolites:
- substrate D-Fructose-6P, from Glycolysis
- substrate L-glutamine, from Glutamate metabolism
- product L-glutamate, used in Glutamate metabolism
- substrate UTP, from Pyrimidine metabolism
- substrate Dolichyl phosphate, from N-glycan biosynthesis
- product Dolichyl pyrophosphate, used in N-glycan biosynthesis
